Metoprolol
Ovis aries, Comparative Toxicogenomics Database, MeSH D008790

Effects on cell and tissue processes:
- Metoprolol inhibits the reaction [Albuterol results in increased regulation of heart rate], in Heart (PMID 7867231)
- Metoprolol inhibits the reaction [Dobutamine results in increased regulation of heart rate], in Heart (PMID 7867231)
